MNXR130727: HIV-1 retropepsin

Reaction: Arg-Pro-Gly-Asn-Phe + Leu-Gln-Ser-Arg-Pro = Arg-Pro-Gly-Asn-Phe-Leu-Gln-Ser-Arg-Pro + H2O
Not balanced or not checked.
Compounds:
- Arg-Pro-Gly-Asn-Phe (MNXM167125; sabiorkM:26865)
- Leu-Gln-Ser-Arg-Pro (MNXM168212; sabiorkM:26864)
- Arg-Pro-Gly-Asn-Phe-Leu-Gln-Ser-Arg-Pro (MNXM167126; sabiorkM:26866)
- H2O (WATER; mnx:WATER), H2O, charge 0, SMILES [H]O[H]
EC numbers: 3.4.23.16 (HIV-1 retropepsin)

The same reaction in each source database:
- SABIO-RK 11713: H2O + Arg-Pro-Gly-Asn-Phe-Leu-Gln-Ser-Arg-Pro = Leu-Gln-Ser-Arg-Pro + Arg-Pro-Gly-Asn-Phe
